Increase, DNA strand breaks leads to Increased, DNA Damage-Repair
Key event relationship 3593, AOP-Wiki
Upstream event: Increase, DNA strand breaks
Downstream event: Increased, DNA Damage-Repair

Part of:
- DBDPE-induced DNA strand breaks and LDH activity inhibition leading to population growth rate decline via energy metabolism disrupt and apoptosis (AOP 592)